EC 4.1.1.117: 2-[(L-alanin-3-ylcarbamoyl)methyl]-2-hydroxybutanedioate decarboxylase (BRENDA)
MetaCyc pathways: staphyloferrin B biosynthesis

Protein in Staphylococcus aureus: sbnH (Q2G1M6) [Cheung 2009]
Natural substrates and products in Staphylococcus aureus: citryl-L-2,3-diaminopropionic acid -> citryl-diaminoethane + CO2 [Cheung 2009]
Cofactors in Staphylococcus aureus: pyridoxal 5'-phosphate [Cheung 2009]
Function in Staphylococcus aureus: physiological function (enzyme is involved in biosynthesis of staphyloferrin B. In vitro synthesized staphyloferrin B readily promotes the growth of iron-starved Staphylococcus aureus, via the ABC transporter SirABC. The SbnCEF synthetases and decarboxylase SbnH are necessary and sufficient to produce staphyloferrin B in vitro) [Cheung 2009]
Localisation in Staphylococcus aureus: soluble [Cheung 2009]
Subunits in Staphylococcus aureus: x * 45800, calculated from sequence [Cheung 2009]
pI in Staphylococcus aureus: 5.9 (calculated from sequence) [Cheung 2009]
Cloning in Staphylococcus aureus: expression in Escherichia coli [Cheung 2009]
Purification in Staphylococcus aureus: recombinant enzyme, displays an intense yellow colour [Cheung 2009]
Application in Staphylococcus aureus: synthesis (the SbnCEF synthetases and decarboxylase SbnH are necessary and sufficient to produce staphyloferrin B in reactions containing component substrates L-2,3-diaminopropionic acid, citric acid and 2-oxoglutaric acid. 1,2-diaminoethane is not required, this component arises from the SbnH-dependent decarboxylation of a 2,3-diaminoproprionic acid-containing intermediate) [Cheung 2009]
Names used in Staphylococcus aureus: sbnH [Cheung 2009]

Protein in Staphylococcus aureus NCTC 8325: sbnH (Q2G1M6) [Cheung 2009]
Natural substrates and products in Staphylococcus aureus NCTC 8325: citryl-L-2,3-diaminopropionic acid -> citryl-diaminoethane + CO2 [Cheung 2009]

References:
[Cheung 2009] Cheung, J.; Beasley, F.C.; Liu, S.; Lajoie, G.A.; Heinrichs, D.E. Molecular characterization of staphyloferrin B biosynthesis in Staphylococcus aureus (2009), Mol. Microbiol., 74, 594-608 .